Tenofovir disoproxil phosphate
KEGG drug D10834

[Properties]
* Formula: C19H30N5O10P. H3PO4
* Exact mass: 617.1499
* Mol weight: 617.44

[Efficacy]
* Antiviral, Reverse transcriptase inhibitor

[Targets]
* HBV reverse transcriptase
* HIV-1 reverse transcriptase

[Pathways of the targets]
* Viral genome structure (ko03230)
* Viral replication (ko03240)
* Viral life cycle - HIV-1 (ko03250)
* Hepatitis B (ko05161)

[Class]
* Antiviral
* DG01890  Nucleoside reverse transcriptase inhibitor (NRTI)
* DG03107  Anti-HIV agent
* DG01656  HIV reverse transcriptase inhibitor

[Classification]
* Anatomical Therapeutic Chemical (ATC) classification > J ANTIINFECTIVES FOR SYSTEMIC USE > J05 ANTIVIRALS FOR SYSTEMIC USE > J05A DIRECT ACTING ANTIVIRALS > J05AF Nucleoside and nucleotide reverse transcriptase inhibitors > J05AF07 Tenofovir disoproxil
* Drug groups > Antiviral > DG01890  Nucleoside reverse transcriptase inhibitor (NRTI) > DG01223  Tenofovir
* Drug groups > Antiviral > DG03107  Anti-HIV agent > DG01656  HIV reverse transcriptase inhibitor > DG01223  Tenofovir
* Antimicrobials > Antivirals > Genome replication inhibitor > HBV reverse transcriptase inhibitor
* New drug approvals in Europe [br08329.html] > European public assessment reports (EPAR) authorised medicine

[Comment]
* Active form of prodrug: Tenofovir
* ATC code: J05AF07
* Chemical structure group: DG01223
* Product (DG01223): D01982<JP/US> D10605<JP/US>
* Product (mixture): D02297<JP/US> D11395<US> D11396<US>

[Cross-references]
* CAS: 1453166-76-1
* PubChem: 319902634
